Candidate Mus musculus genes, from OCR of the figure and alias matching: Fth1, Ar, cma

Caption: Schematic of the ferroptosis mechanism induced by hyperandrogenemia in trophoblasts in patients with PCOS. Androgens promote FTH1 synthesis to resist ferroptosis via AR while simultaneously activating the LAMP2A‐mediated CMA pathway to subsequently accelerate FTH1 degradation and ferroptosis. In healthy individuals, the synthesis and degradation of FTH1 are in equilibrium in the presence of normal androgen levels, ensuring that intracellular Fe2+ concentrations remain within a physiological range, thereby preventing ferroptosis and sustaining pregnancy. In patients with PCOS, the rate of FTH1 degradation surpasses that of its synthesis, leading to a decrease in FTH1 levels and the accumulation of intracellular Fe2+, ultimately inducing ferroptosis and pregnancy loss. Metformin improves pregnancy outcomes in individuals with PCOS by increasing FTH1 levels via AR antagonism
Paper: Hyperandrogenemia Induces Trophoblast Ferroptosis and Early Pregnancy Loss in Patients With PCOS via CMA‐Dependent FTH1 Degradation. Hanjing Zhou, et al. Adv Sci (Weinh). 2026 Feb;13(12). PMC12948281, F7
Pathway figure: The ferroptosis mechanism induced by hyperandrogenemia in trophoblasts in patients with PCOS
